MNXR133505: reaction in the MetaNetX namespace

Reaction: Unknown + NADP(+) = NADPH + phenylglyoxal
Not balanced or not checked.
Compounds:
- Unknown (MNXM1104963; sabiorkM:7)
- NADP(+) (MNXM5; chebi:58349), C21H25N7O17P3, charge -3, SMILES NC(=O)C1=CC=C[N+]([C@@H]2O[C@H](COP(=O)([O-])OP(=O)([O-])OC[C@H]3O[C@@H](N4C=NC5=C4N=CN=C5N)[C@H](OP(=O)([O-])[O-])[C@@H]3O)[C@@H](O)[C@H]2O)=C1
- NADPH (MNXM738702; chebi:57783), C21H26N7O17P3, charge -4, SMILES NC(=O)C1=CN([C@@H]2O[C@H](COP(=O)([O-])OP(=O)([O-])OC[C@H]3O[C@@H](N4C=NC5=C4N=CN=C5N)[C@H](OP(=O)([O-])[O-])[C@@H]3O)[C@@H](O)[C@H]2O)C=CC1
- phenylglyoxal (MNXM75004; chebi:88868), C8H6O2, charge 0, SMILES O=CC(=O)C1=CC=CC=C1
EC numbers: 1.1.1; 1.1.1.149 (20alpha-hydroxysteroid dehydrogenase); 1.1.1.153 (sepiapterin reductase (L-erythro-7,8-dihydrobiopterin forming)); 1.1.1.184 (carbonyl reductase (NADPH)); 1.1.1.188 (prostaglandin-F synthase); 1.3.1.20 (trans-1,2-dihydrobenzene-1,2-diol dehydrogenase)

The same reaction in each source database:
- SABIO-RK 7829: H+ + NADPH + Phenylglyoxal = Unknown + NADP+
